Glutathione redox reactions I

Organism: Oryza sativa
Source: Plant Reactome R-OSA-1119437

Parent pathway: Cofactor biosyntheses

glutathione redox reactions I
Developed by Gramene.org

Steps in order, forming a cycle whose starting point here is arbitrary:

(1) Glutathione-disulfide reductase
Glutathione disulfide is converted into glutathione by enzymatic activity of Glutathione-disulfide reductase.
Reaction: GSSG + NADPH + H+ -> 2 GSH + NADP+
Takes place in: cytosol
Catalysed by: Glutathione-disulfide reductase., glutathione-disulfide reductase (NADPH) activity (EC 1.8.1.7)
Where:
  GSSG = glutathione disulfide(2-)
  GSH = glutathionate(1-)
  Glutathione-disulfide reductase. = any of glutathione-disulfide reductase (LOC_OS02G56850.1) (GRC2), glutathione-disulfide reductase (LOC_OS03G06740.1) (Os03g0163300)
Follows, from another pathway: Protein-disulfide reductase (glutathione) (in Glutathione redox reactions II)
Followed by: step 2, step 3
Leads on, in another pathway, to: Protein-disulfide reductase (glutathione) (in Glutathione redox reactions II)

(2) Phospholipid-hydroperoxide glutathione peroxidase
Glutathione is converted into glutathione disulfide by enzymatic activity of an unknown gene product.
Reaction: 2 GSH [cytosol] + a lipid hydroperoxide [cytoplasm] -> GSSG [cytosol] + lipid [cytoplasm] + 2 H2O [cytosol]
Followed by: step 1

(3) glutathione peroxidase
Glutathione is converted into glutathione disulfide by enzymatic activity of glutathione peroxidase.
Reaction: H2O2 + 2 GSH -> GSSG + 2 H2O
Takes place in: cytosol
Catalysed by: Glutathione peroxidase., glutathione peroxidase activity (EC 1.11.1.9)
Where:
  Glutathione peroxidase. = any of glutathione peroxidase domain containing protein (LOC_OS03G24380.1) (Os03g0358100), glutathione peroxidase (LOC_OS06G08670.1) (LOC4340341), glutathione peroxidase domain containing protein (LOC_OS04G46960.1) (Os04g0556300), glutathione peroxidase (LOC_OS02G44500.1) (Os02g0664000), glutathione peroxidase (LOC_OS11G18170.1)
Followed by: step 1

Participating genes (7): GRC2, LOC4340341, LOC_OS11G18170, Os02g0664000, Os03g0163300, Os03g0358100, Os04g0556300